N-(1-(3,4-difluorobenzyl)piperidin-4-yl)-6-(trifluoromethyl)pyridazin-3-amine
Rattus norvegicus, Comparative Toxicogenomics Database, MeSH C576398

N-(1-(3,4-difluorobenzyl)piperidin-4-yl)-6-(trifluoromethyl)pyridazin-3-amine results in increased expression of protein:
- Prl (PMID 24105799)
